Curated chemical-gene interactions, Comparative Toxicogenomics Database (part 4 of 24)
Organism: Homo sapiens

- [NOG protein co-treated with the compound co-treated with dorsomorphin co-treated with 4-(5-benzo(1,3)dioxol-5-yl-4-pyridin-2-yl-1H-imidazol-2-yl)benzamide] results in decreased expression of BUB3 mRNA (PMID 27188386)
- [NOG protein co-treated with the compound co-treated with dorsomorphin co-treated with 4-(5-benzo(1,3)dioxol-5-yl-4-pyridin-2-yl-1H-imidazol-2-yl)benzamide] results in increased expression of C11ORF52 mRNA (PMID 27188386)
- [NOG protein co-treated with the compound co-treated with dorsomorphin co-treated with 4-(5-benzo(1,3)dioxol-5-yl-4-pyridin-2-yl-1H-imidazol-2-yl)benzamide] results in decreased expression of C11ORF96 mRNA (PMID 27188386)
- [NOG protein co-treated with the compound co-treated with dorsomorphin co-treated with 4-(5-benzo(1,3)dioxol-5-yl-4-pyridin-2-yl-1H-imidazol-2-yl)benzamide] results in increased expression of C12ORF75 mRNA (PMID 27188386)
- [NOG protein co-treated with the compound co-treated with dorsomorphin co-treated with 4-(5-benzo(1,3)dioxol-5-yl-4-pyridin-2-yl-1H-imidazol-2-yl)benzamide] results in decreased expression of C14ORF132 mRNA (PMID 27188386)
- [NOG protein co-treated with the compound co-treated with dorsomorphin co-treated with 4-(5-benzo(1,3)dioxol-5-yl-4-pyridin-2-yl-1H-imidazol-2-yl)benzamide] results in decreased expression of C14ORF93 mRNA (PMID 27188386)
- [NOG protein co-treated with the compound co-treated with dorsomorphin co-treated with 4-(5-benzo(1,3)dioxol-5-yl-4-pyridin-2-yl-1H-imidazol-2-yl)benzamide] results in decreased expression of C16ORF87 mRNA (PMID 27188386)
- [NOG protein co-treated with the compound co-treated with dorsomorphin co-treated with 4-(5-benzo(1,3)dioxol-5-yl-4-pyridin-2-yl-1H-imidazol-2-yl)benzamide] results in increased expression of C19ORF33 mRNA (PMID 27188386)
- [NOG protein co-treated with the compound co-treated with dorsomorphin co-treated with 4-(5-benzo(1,3)dioxol-5-yl-4-pyridin-2-yl-1H-imidazol-2-yl)benzamide] results in increased expression of C19ORF47 mRNA (PMID 27188386)
- [NOG protein co-treated with the compound co-treated with dorsomorphin co-treated with 4-(5-benzo(1,3)dioxol-5-yl-4-pyridin-2-yl-1H-imidazol-2-yl)benzamide] results in increased expression of C1GALT1 mRNA (PMID 27188386)
- [NOG protein co-treated with the compound co-treated with dorsomorphin co-treated with 4-(5-benzo(1,3)dioxol-5-yl-4-pyridin-2-yl-1H-imidazol-2-yl)benzamide] results in decreased expression of C1ORF115 mRNA (PMID 27188386)
- [NOG protein co-treated with the compound co-treated with dorsomorphin co-treated with 4-(5-benzo(1,3)dioxol-5-yl-4-pyridin-2-yl-1H-imidazol-2-yl)benzamide] results in decreased expression of C1ORF21 mRNA (PMID 27188386)
- [NOG protein co-treated with the compound co-treated with dorsomorphin co-treated with 4-(5-benzo(1,3)dioxol-5-yl-4-pyridin-2-yl-1H-imidazol-2-yl)benzamide] results in increased expression of C1ORF210 mRNA (PMID 27188386)
- [NOG protein co-treated with the compound co-treated with dorsomorphin co-treated with 4-(5-benzo(1,3)dioxol-5-yl-4-pyridin-2-yl-1H-imidazol-2-yl)benzamide] results in decreased expression of C1ORF226 mRNA (PMID 27188386)
- [NOG protein co-treated with the compound co-treated with dorsomorphin co-treated with 4-(5-benzo(1,3)dioxol-5-yl-4-pyridin-2-yl-1H-imidazol-2-yl)benzamide] results in increased expression of C1ORF94 mRNA (PMID 27188386)
- [NOG protein co-treated with the compound co-treated with dorsomorphin co-treated with 4-(5-benzo(1,3)dioxol-5-yl-4-pyridin-2-yl-1H-imidazol-2-yl)benzamide] results in decreased expression of C1QTNF4 mRNA (PMID 27188386)
- [NOG protein co-treated with the compound co-treated with dorsomorphin co-treated with 4-(5-benzo(1,3)dioxol-5-yl-4-pyridin-2-yl-1H-imidazol-2-yl)benzamide] results in increased expression of C1S mRNA (PMID 27188386)
- [NOG protein co-treated with the compound co-treated with dorsomorphin co-treated with 4-(5-benzo(1,3)dioxol-5-yl-4-pyridin-2-yl-1H-imidazol-2-yl)benzamide] results in decreased expression of C22ORF39 mRNA (PMID 27188386)
- [NOG protein co-treated with the compound co-treated with dorsomorphin co-treated with 4-(5-benzo(1,3)dioxol-5-yl-4-pyridin-2-yl-1H-imidazol-2-yl)benzamide] results in decreased expression of C2CD2 mRNA (PMID 27188386)
- [NOG protein co-treated with the compound co-treated with dorsomorphin co-treated with 4-(5-benzo(1,3)dioxol-5-yl-4-pyridin-2-yl-1H-imidazol-2-yl)benzamide] results in decreased expression of C2CD4C mRNA (PMID 27188386)
- [NOG protein co-treated with the compound co-treated with dorsomorphin co-treated with 4-(5-benzo(1,3)dioxol-5-yl-4-pyridin-2-yl-1H-imidazol-2-yl)benzamide] results in decreased expression of C2ORF15 mRNA (PMID 27188386)
- [NOG protein co-treated with the compound co-treated with dorsomorphin co-treated with 4-(5-benzo(1,3)dioxol-5-yl-4-pyridin-2-yl-1H-imidazol-2-yl)benzamide] results in decreased expression of C2ORF49 mRNA (PMID 27188386)
- [NOG protein co-treated with the compound co-treated with dorsomorphin co-treated with 4-(5-benzo(1,3)dioxol-5-yl-4-pyridin-2-yl-1H-imidazol-2-yl)benzamide] results in decreased expression of C2ORF68 mRNA (PMID 27188386)
- [NOG protein co-treated with the compound co-treated with dorsomorphin co-treated with 4-(5-benzo(1,3)dioxol-5-yl-4-pyridin-2-yl-1H-imidazol-2-yl)benzamide] results in decreased expression of C2ORF80 mRNA (PMID 27188386)
- [NOG protein co-treated with the compound co-treated with dorsomorphin co-treated with 4-(5-benzo(1,3)dioxol-5-yl-4-pyridin-2-yl-1H-imidazol-2-yl)benzamide] results in decreased expression of C3ORF70 mRNA (PMID 27188386)
- [NOG protein co-treated with the compound co-treated with dorsomorphin co-treated with 4-(5-benzo(1,3)dioxol-5-yl-4-pyridin-2-yl-1H-imidazol-2-yl)benzamide] results in decreased expression of C6ORF141 mRNA (PMID 27188386)
- [NOG protein co-treated with the compound co-treated with dorsomorphin co-treated with 4-(5-benzo(1,3)dioxol-5-yl-4-pyridin-2-yl-1H-imidazol-2-yl)benzamide] results in decreased expression of C8ORF34-AS1 mRNA (PMID 27188386)
- [NOG protein co-treated with the compound co-treated with dorsomorphin co-treated with 4-(5-benzo(1,3)dioxol-5-yl-4-pyridin-2-yl-1H-imidazol-2-yl)benzamide] results in decreased expression of C8ORF76 mRNA (PMID 27188386)
- [NOG protein co-treated with the compound co-treated with dorsomorphin co-treated with 4-(5-benzo(1,3)dioxol-5-yl-4-pyridin-2-yl-1H-imidazol-2-yl)benzamide] results in decreased expression of C8ORF88 mRNA (PMID 27188386)
- [NOG protein co-treated with the compound co-treated with dorsomorphin co-treated with 4-(5-benzo(1,3)dioxol-5-yl-4-pyridin-2-yl-1H-imidazol-2-yl)benzamide] results in decreased expression of C9ORF40 mRNA (PMID 27188386)
- [NOG protein co-treated with the compound co-treated with dorsomorphin co-treated with 4-(5-benzo(1,3)dioxol-5-yl-4-pyridin-2-yl-1H-imidazol-2-yl)benzamide] results in increased expression of CA10 mRNA (PMID 27188386)
- [NOG protein co-treated with the compound co-treated with dorsomorphin co-treated with 4-(5-benzo(1,3)dioxol-5-yl-4-pyridin-2-yl-1H-imidazol-2-yl)benzamide] results in increased expression of CA13 mRNA (PMID 27188386)
- [NOG protein co-treated with the compound co-treated with dorsomorphin co-treated with 4-(5-benzo(1,3)dioxol-5-yl-4-pyridin-2-yl-1H-imidazol-2-yl)benzamide] results in decreased expression of CA4 mRNA (PMID 27188386)
- [NOG protein co-treated with the compound co-treated with dorsomorphin co-treated with 4-(5-benzo(1,3)dioxol-5-yl-4-pyridin-2-yl-1H-imidazol-2-yl)benzamide] results in increased expression of CA8 mRNA (PMID 27188386)
- [NOG protein co-treated with the compound co-treated with dorsomorphin co-treated with 4-(5-benzo(1,3)dioxol-5-yl-4-pyridin-2-yl-1H-imidazol-2-yl)benzamide] results in increased expression of CAB39L mRNA (PMID 27188386)
- [NOG protein co-treated with the compound co-treated with dorsomorphin co-treated with 4-(5-benzo(1,3)dioxol-5-yl-4-pyridin-2-yl-1H-imidazol-2-yl)benzamide] results in increased expression of CABYR mRNA (PMID 27188386)
- [NOG protein co-treated with the compound co-treated with dorsomorphin co-treated with 4-(5-benzo(1,3)dioxol-5-yl-4-pyridin-2-yl-1H-imidazol-2-yl)benzamide] results in decreased expression of CACNA1A mRNA (PMID 27188386)
- [NOG protein co-treated with the compound co-treated with dorsomorphin co-treated with 4-(5-benzo(1,3)dioxol-5-yl-4-pyridin-2-yl-1H-imidazol-2-yl)benzamide] results in decreased expression of CACNA1B mRNA (PMID 27188386)
- [NOG protein co-treated with the compound co-treated with dorsomorphin co-treated with 4-(5-benzo(1,3)dioxol-5-yl-4-pyridin-2-yl-1H-imidazol-2-yl)benzamide] results in increased expression of CACNA2D1 mRNA (PMID 27188386)
- [NOG protein co-treated with the compound co-treated with dorsomorphin co-treated with 4-(5-benzo(1,3)dioxol-5-yl-4-pyridin-2-yl-1H-imidazol-2-yl)benzamide] results in decreased expression of CACNA2D2 mRNA (PMID 27188386)
- [NOG protein co-treated with the compound co-treated with dorsomorphin co-treated with 4-(5-benzo(1,3)dioxol-5-yl-4-pyridin-2-yl-1H-imidazol-2-yl)benzamide] results in decreased expression of CACNB2 mRNA (PMID 27188386)
- [NOG protein co-treated with the compound co-treated with dorsomorphin co-treated with 4-(5-benzo(1,3)dioxol-5-yl-4-pyridin-2-yl-1H-imidazol-2-yl)benzamide] results in increased expression of CADM2 mRNA (PMID 27188386)
- [NOG protein co-treated with the compound co-treated with dorsomorphin co-treated with 4-(5-benzo(1,3)dioxol-5-yl-4-pyridin-2-yl-1H-imidazol-2-yl)benzamide] results in increased expression of CALB1 mRNA (PMID 27188386)
- [NOG protein co-treated with the compound co-treated with dorsomorphin co-treated with 4-(5-benzo(1,3)dioxol-5-yl-4-pyridin-2-yl-1H-imidazol-2-yl)benzamide] results in decreased expression of CALD1 mRNA (PMID 27188386)
- [NOG protein co-treated with the compound co-treated with dorsomorphin co-treated with 4-(5-benzo(1,3)dioxol-5-yl-4-pyridin-2-yl-1H-imidazol-2-yl)benzamide] results in increased expression of CALD1 mRNA (PMID 27188386)
- [NOG protein co-treated with the compound co-treated with dorsomorphin co-treated with 4-(5-benzo(1,3)dioxol-5-yl-4-pyridin-2-yl-1H-imidazol-2-yl)benzamide] results in increased expression of CALHM5 mRNA (PMID 27188386)
- [NOG protein co-treated with the compound co-treated with dorsomorphin co-treated with 4-(5-benzo(1,3)dioxol-5-yl-4-pyridin-2-yl-1H-imidazol-2-yl)benzamide] results in increased expression of CALHM6 mRNA (PMID 27188386)
- [NOG protein co-treated with the compound co-treated with dorsomorphin co-treated with 4-(5-benzo(1,3)dioxol-5-yl-4-pyridin-2-yl-1H-imidazol-2-yl)benzamide] results in decreased expression of CALML4 mRNA (PMID 27188386)
- [NOG protein co-treated with the compound co-treated with dorsomorphin co-treated with 4-(5-benzo(1,3)dioxol-5-yl-4-pyridin-2-yl-1H-imidazol-2-yl)benzamide] results in decreased expression of CALN1 mRNA (PMID 27188386)
- [NOG protein co-treated with the compound co-treated with dorsomorphin co-treated with 4-(5-benzo(1,3)dioxol-5-yl-4-pyridin-2-yl-1H-imidazol-2-yl)benzamide] results in decreased expression of CAMK1D mRNA (PMID 27188386)
- [NOG protein co-treated with the compound co-treated with dorsomorphin co-treated with 4-(5-benzo(1,3)dioxol-5-yl-4-pyridin-2-yl-1H-imidazol-2-yl)benzamide] results in increased expression of CAMK2D mRNA (PMID 27188386)
- [NOG protein co-treated with the compound co-treated with dorsomorphin co-treated with 4-(5-benzo(1,3)dioxol-5-yl-4-pyridin-2-yl-1H-imidazol-2-yl)benzamide] results in decreased expression of CAMK2N1 mRNA (PMID 27188386)
- [NOG protein co-treated with the compound co-treated with dorsomorphin co-treated with 4-(5-benzo(1,3)dioxol-5-yl-4-pyridin-2-yl-1H-imidazol-2-yl)benzamide] results in decreased expression of CAMK2N2 mRNA (PMID 27188386)
- [NOG protein co-treated with the compound co-treated with dorsomorphin co-treated with 4-(5-benzo(1,3)dioxol-5-yl-4-pyridin-2-yl-1H-imidazol-2-yl)benzamide] results in decreased expression of CAMKMT mRNA (PMID 27188386)
- [NOG protein co-treated with the compound co-treated with dorsomorphin co-treated with 4-(5-benzo(1,3)dioxol-5-yl-4-pyridin-2-yl-1H-imidazol-2-yl)benzamide] results in decreased expression of CAMKV mRNA (PMID 27188386)
- [NOG protein co-treated with the compound co-treated with dorsomorphin co-treated with 4-(5-benzo(1,3)dioxol-5-yl-4-pyridin-2-yl-1H-imidazol-2-yl)benzamide] results in decreased expression of CAND2 mRNA (PMID 27188386)
- [NOG protein co-treated with the compound co-treated with dorsomorphin co-treated with 4-(5-benzo(1,3)dioxol-5-yl-4-pyridin-2-yl-1H-imidazol-2-yl)benzamide] results in increased expression of CAPN2 mRNA (PMID 27188386)
- [NOG protein co-treated with the compound co-treated with dorsomorphin co-treated with 4-(5-benzo(1,3)dioxol-5-yl-4-pyridin-2-yl-1H-imidazol-2-yl)benzamide] results in decreased expression of CAPN6 mRNA (PMID 27188386)
- [NOG protein co-treated with the compound co-treated with dorsomorphin co-treated with 4-(5-benzo(1,3)dioxol-5-yl-4-pyridin-2-yl-1H-imidazol-2-yl)benzamide] results in increased expression of CARD6 mRNA (PMID 27188386)
- [NOG protein co-treated with the compound co-treated with dorsomorphin co-treated with 4-(5-benzo(1,3)dioxol-5-yl-4-pyridin-2-yl-1H-imidazol-2-yl)benzamide] results in decreased expression of CARD8 mRNA (PMID 27188386)
- [NOG protein co-treated with the compound co-treated with dorsomorphin co-treated with 4-(5-benzo(1,3)dioxol-5-yl-4-pyridin-2-yl-1H-imidazol-2-yl)benzamide] results in decreased expression of CARF mRNA (PMID 27188386)
- [NOG protein co-treated with the compound co-treated with dorsomorphin co-treated with 4-(5-benzo(1,3)dioxol-5-yl-4-pyridin-2-yl-1H-imidazol-2-yl)benzamide] results in decreased expression of CARHSP1 mRNA (PMID 27188386)
- [NOG protein co-treated with the compound co-treated with dorsomorphin co-treated with 4-(5-benzo(1,3)dioxol-5-yl-4-pyridin-2-yl-1H-imidazol-2-yl)benzamide] results in decreased expression of CASKIN1 mRNA (PMID 27188386)
- [NOG protein co-treated with the compound co-treated with dorsomorphin co-treated with 4-(5-benzo(1,3)dioxol-5-yl-4-pyridin-2-yl-1H-imidazol-2-yl)benzamide] results in increased expression of CASP10 mRNA (PMID 27188386)
- [NOG protein co-treated with the compound co-treated with dorsomorphin co-treated with 4-(5-benzo(1,3)dioxol-5-yl-4-pyridin-2-yl-1H-imidazol-2-yl)benzamide] results in increased expression of CASP8 mRNA (PMID 27188386)
- [NOG protein co-treated with the compound co-treated with dorsomorphin co-treated with 4-(5-benzo(1,3)dioxol-5-yl-4-pyridin-2-yl-1H-imidazol-2-yl)benzamide] results in increased expression of CAST mRNA (PMID 27188386)
- [NOG protein co-treated with the compound co-treated with dorsomorphin co-treated with 4-(5-benzo(1,3)dioxol-5-yl-4-pyridin-2-yl-1H-imidazol-2-yl)benzamide] results in increased expression of CAV1 mRNA (PMID 27188386)
- [NOG protein co-treated with the compound co-treated with dorsomorphin co-treated with 4-(5-benzo(1,3)dioxol-5-yl-4-pyridin-2-yl-1H-imidazol-2-yl)benzamide] results in increased expression of CAV2 mRNA (PMID 27188386)
- [NOG protein co-treated with the compound co-treated with dorsomorphin co-treated with 4-(5-benzo(1,3)dioxol-5-yl-4-pyridin-2-yl-1H-imidazol-2-yl)benzamide] results in increased expression of CAVIN1 mRNA (PMID 27188386)
- [NOG protein co-treated with the compound co-treated with dorsomorphin co-treated with 4-(5-benzo(1,3)dioxol-5-yl-4-pyridin-2-yl-1H-imidazol-2-yl)benzamide] results in increased expression of CAVIN2 mRNA (PMID 27188386)
- [NOG protein co-treated with the compound co-treated with dorsomorphin co-treated with 4-(5-benzo(1,3)dioxol-5-yl-4-pyridin-2-yl-1H-imidazol-2-yl)benzamide] results in decreased expression of CAVIN3 mRNA (PMID 27188386)
- [NOG protein co-treated with the compound co-treated with dorsomorphin co-treated with 4-(5-benzo(1,3)dioxol-5-yl-4-pyridin-2-yl-1H-imidazol-2-yl)benzamide] results in decreased expression of CBX1 mRNA (PMID 27188386)
- [NOG protein co-treated with the compound co-treated with dorsomorphin co-treated with 4-(5-benzo(1,3)dioxol-5-yl-4-pyridin-2-yl-1H-imidazol-2-yl)benzamide] results in decreased expression of CBX5 mRNA (PMID 27188386)
- [NOG protein co-treated with the compound co-treated with dorsomorphin co-treated with 4-(5-benzo(1,3)dioxol-5-yl-4-pyridin-2-yl-1H-imidazol-2-yl)benzamide] results in decreased expression of CBX7 mRNA (PMID 27188386)
- [NOG protein co-treated with the compound co-treated with dorsomorphin co-treated with 4-(5-benzo(1,3)dioxol-5-yl-4-pyridin-2-yl-1H-imidazol-2-yl)benzamide] results in increased expression of CC2D1B mRNA (PMID 27188386)
- [NOG protein co-treated with the compound co-treated with dorsomorphin co-treated with 4-(5-benzo(1,3)dioxol-5-yl-4-pyridin-2-yl-1H-imidazol-2-yl)benzamide] results in decreased expression of CCBE1 mRNA (PMID 27188386)
- [NOG protein co-treated with the compound co-treated with dorsomorphin co-treated with 4-(5-benzo(1,3)dioxol-5-yl-4-pyridin-2-yl-1H-imidazol-2-yl)benzamide] results in decreased expression of CCDC102A mRNA (PMID 27188386)
- [NOG protein co-treated with the compound co-treated with dorsomorphin co-treated with 4-(5-benzo(1,3)dioxol-5-yl-4-pyridin-2-yl-1H-imidazol-2-yl)benzamide] results in decreased expression of CCDC121 mRNA (PMID 27188386)
- [NOG protein co-treated with the compound co-treated with dorsomorphin co-treated with 4-(5-benzo(1,3)dioxol-5-yl-4-pyridin-2-yl-1H-imidazol-2-yl)benzamide] results in increased expression of CCDC126 mRNA (PMID 27188386)
- [NOG protein co-treated with the compound co-treated with dorsomorphin co-treated with 4-(5-benzo(1,3)dioxol-5-yl-4-pyridin-2-yl-1H-imidazol-2-yl)benzamide] results in increased expression of CCDC13 mRNA (PMID 27188386)
- [NOG protein co-treated with the compound co-treated with dorsomorphin co-treated with 4-(5-benzo(1,3)dioxol-5-yl-4-pyridin-2-yl-1H-imidazol-2-yl)benzamide] results in decreased expression of CCDC136 mRNA (PMID 27188386)
- [NOG protein co-treated with the compound co-treated with dorsomorphin co-treated with 4-(5-benzo(1,3)dioxol-5-yl-4-pyridin-2-yl-1H-imidazol-2-yl)benzamide] results in decreased expression of CCDC144NL-AS1 mRNA (PMID 27188386)
- [NOG protein co-treated with the compound co-treated with dorsomorphin co-treated with 4-(5-benzo(1,3)dioxol-5-yl-4-pyridin-2-yl-1H-imidazol-2-yl)benzamide] results in decreased expression of CCDC152 mRNA (PMID 27188386)
- [NOG protein co-treated with the compound co-treated with dorsomorphin co-treated with 4-(5-benzo(1,3)dioxol-5-yl-4-pyridin-2-yl-1H-imidazol-2-yl)benzamide] results in increased expression of CCDC158 mRNA (PMID 27188386)
- [NOG protein co-treated with the compound co-treated with dorsomorphin co-treated with 4-(5-benzo(1,3)dioxol-5-yl-4-pyridin-2-yl-1H-imidazol-2-yl)benzamide] results in decreased expression of CCDC171 mRNA (PMID 27188386)
- [NOG protein co-treated with the compound co-treated with dorsomorphin co-treated with 4-(5-benzo(1,3)dioxol-5-yl-4-pyridin-2-yl-1H-imidazol-2-yl)benzamide] results in decreased expression of CCDC177 mRNA (PMID 27188386)
- [NOG protein co-treated with the compound co-treated with dorsomorphin co-treated with 4-(5-benzo(1,3)dioxol-5-yl-4-pyridin-2-yl-1H-imidazol-2-yl)benzamide] results in decreased expression of CCDC181 mRNA (PMID 27188386)
- [NOG protein co-treated with the compound co-treated with dorsomorphin co-treated with 4-(5-benzo(1,3)dioxol-5-yl-4-pyridin-2-yl-1H-imidazol-2-yl)benzamide] results in decreased expression of CCDC183 mRNA (PMID 27188386)
- [NOG protein co-treated with the compound co-treated with dorsomorphin co-treated with 4-(5-benzo(1,3)dioxol-5-yl-4-pyridin-2-yl-1H-imidazol-2-yl)benzamide] results in increased expression of CCDC50 mRNA (PMID 27188386)
- [NOG protein co-treated with the compound co-treated with dorsomorphin co-treated with 4-(5-benzo(1,3)dioxol-5-yl-4-pyridin-2-yl-1H-imidazol-2-yl)benzamide] results in increased expression of CCDC68 mRNA (PMID 27188386)
- [NOG protein co-treated with the compound co-treated with dorsomorphin co-treated with 4-(5-benzo(1,3)dioxol-5-yl-4-pyridin-2-yl-1H-imidazol-2-yl)benzamide] results in increased expression of CCDC69 mRNA (PMID 27188386)
- [NOG protein co-treated with the compound co-treated with dorsomorphin co-treated with 4-(5-benzo(1,3)dioxol-5-yl-4-pyridin-2-yl-1H-imidazol-2-yl)benzamide] results in decreased expression of CCDC77 mRNA (PMID 27188386)
- [NOG protein co-treated with the compound co-treated with dorsomorphin co-treated with 4-(5-benzo(1,3)dioxol-5-yl-4-pyridin-2-yl-1H-imidazol-2-yl)benzamide] results in increased expression of CCDC85A mRNA (PMID 27188386)
- [NOG protein co-treated with the compound co-treated with dorsomorphin co-treated with 4-(5-benzo(1,3)dioxol-5-yl-4-pyridin-2-yl-1H-imidazol-2-yl)benzamide] results in decreased expression of CCDC88A mRNA (PMID 27188386)
- [NOG protein co-treated with the compound co-treated with dorsomorphin co-treated with 4-(5-benzo(1,3)dioxol-5-yl-4-pyridin-2-yl-1H-imidazol-2-yl)benzamide] results in decreased expression of CCHCR1 mRNA (PMID 27188386)
- [NOG protein co-treated with the compound co-treated with dorsomorphin co-treated with 4-(5-benzo(1,3)dioxol-5-yl-4-pyridin-2-yl-1H-imidazol-2-yl)benzamide] results in decreased expression of CCKBR mRNA (PMID 27188386)
- [NOG protein co-treated with the compound co-treated with dorsomorphin co-treated with 4-(5-benzo(1,3)dioxol-5-yl-4-pyridin-2-yl-1H-imidazol-2-yl)benzamide] results in decreased expression of CCM2L mRNA (PMID 27188386)
- [NOG protein co-treated with the compound co-treated with dorsomorphin co-treated with 4-(5-benzo(1,3)dioxol-5-yl-4-pyridin-2-yl-1H-imidazol-2-yl)benzamide] results in increased expression of CCN1 mRNA (PMID 27188386)
- [NOG protein co-treated with the compound co-treated with dorsomorphin co-treated with 4-(5-benzo(1,3)dioxol-5-yl-4-pyridin-2-yl-1H-imidazol-2-yl)benzamide] results in increased expression of CCN2 mRNA (PMID 27188386)
- [NOG protein co-treated with the compound co-treated with dorsomorphin co-treated with 4-(5-benzo(1,3)dioxol-5-yl-4-pyridin-2-yl-1H-imidazol-2-yl)benzamide] results in decreased expression of CCNB2 mRNA (PMID 27188386)
- [NOG protein co-treated with the compound co-treated with dorsomorphin co-treated with 4-(5-benzo(1,3)dioxol-5-yl-4-pyridin-2-yl-1H-imidazol-2-yl)benzamide] results in increased expression of CCND3 mRNA (PMID 27188386)
- [NOG protein co-treated with the compound co-treated with dorsomorphin co-treated with 4-(5-benzo(1,3)dioxol-5-yl-4-pyridin-2-yl-1H-imidazol-2-yl)benzamide] results in decreased expression of CCNF mRNA (PMID 27188386)
- [NOG protein co-treated with the compound co-treated with dorsomorphin co-treated with 4-(5-benzo(1,3)dioxol-5-yl-4-pyridin-2-yl-1H-imidazol-2-yl)benzamide] results in decreased expression of CCNG2 mRNA (PMID 27188386)
- [NOG protein co-treated with the compound co-treated with dorsomorphin co-treated with 4-(5-benzo(1,3)dioxol-5-yl-4-pyridin-2-yl-1H-imidazol-2-yl)benzamide] results in decreased expression of CCNT2 mRNA (PMID 27188386)
- [NOG protein co-treated with the compound co-treated with dorsomorphin co-treated with 4-(5-benzo(1,3)dioxol-5-yl-4-pyridin-2-yl-1H-imidazol-2-yl)benzamide] results in decreased expression of CCNYL1 mRNA (PMID 27188386)
- [NOG protein co-treated with the compound co-treated with dorsomorphin co-treated with 4-(5-benzo(1,3)dioxol-5-yl-4-pyridin-2-yl-1H-imidazol-2-yl)benzamide] results in increased expression of CD164 mRNA (PMID 27188386)
- [NOG protein co-treated with the compound co-treated with dorsomorphin co-treated with 4-(5-benzo(1,3)dioxol-5-yl-4-pyridin-2-yl-1H-imidazol-2-yl)benzamide] results in decreased expression of CD200 mRNA (PMID 27188386)
- [NOG protein co-treated with the compound co-treated with dorsomorphin co-treated with 4-(5-benzo(1,3)dioxol-5-yl-4-pyridin-2-yl-1H-imidazol-2-yl)benzamide] results in increased expression of CD3D mRNA (PMID 27188386)
- [NOG protein co-treated with the compound co-treated with dorsomorphin co-treated with 4-(5-benzo(1,3)dioxol-5-yl-4-pyridin-2-yl-1H-imidazol-2-yl)benzamide] results in decreased expression of CD40 mRNA (PMID 27188386)
- [NOG protein co-treated with the compound co-treated with dorsomorphin co-treated with 4-(5-benzo(1,3)dioxol-5-yl-4-pyridin-2-yl-1H-imidazol-2-yl)benzamide] results in increased expression of CD44 mRNA (PMID 27188386)
- [NOG protein co-treated with the compound co-treated with dorsomorphin co-treated with 4-(5-benzo(1,3)dioxol-5-yl-4-pyridin-2-yl-1H-imidazol-2-yl)benzamide] results in increased expression of CD58 mRNA (PMID 27188386)
- [NOG protein co-treated with the compound co-treated with dorsomorphin co-treated with 4-(5-benzo(1,3)dioxol-5-yl-4-pyridin-2-yl-1H-imidazol-2-yl)benzamide] results in increased expression of CD59 mRNA (PMID 27188386)
- [NOG protein co-treated with the compound co-treated with dorsomorphin co-treated with 4-(5-benzo(1,3)dioxol-5-yl-4-pyridin-2-yl-1H-imidazol-2-yl)benzamide] results in increased expression of CD63 mRNA (PMID 27188386)
- [NOG protein co-treated with the compound co-treated with dorsomorphin co-treated with 4-(5-benzo(1,3)dioxol-5-yl-4-pyridin-2-yl-1H-imidazol-2-yl)benzamide] results in increased expression of CD9 mRNA (PMID 27188386)
- [NOG protein co-treated with the compound co-treated with dorsomorphin co-treated with 4-(5-benzo(1,3)dioxol-5-yl-4-pyridin-2-yl-1H-imidazol-2-yl)benzamide] results in decreased expression of CD93 mRNA (PMID 27188386)
- [NOG protein co-treated with the compound co-treated with dorsomorphin co-treated with 4-(5-benzo(1,3)dioxol-5-yl-4-pyridin-2-yl-1H-imidazol-2-yl)benzamide] results in increased expression of CD99 mRNA (PMID 27188386)
- [NOG protein co-treated with the compound co-treated with dorsomorphin co-treated with 4-(5-benzo(1,3)dioxol-5-yl-4-pyridin-2-yl-1H-imidazol-2-yl)benzamide] results in decreased expression of CDA mRNA (PMID 27188386)
- [NOG protein co-treated with the compound co-treated with dorsomorphin co-treated with 4-(5-benzo(1,3)dioxol-5-yl-4-pyridin-2-yl-1H-imidazol-2-yl)benzamide] results in decreased expression of CDC14A mRNA (PMID 27188386)
- [NOG protein co-treated with the compound co-treated with dorsomorphin co-treated with 4-(5-benzo(1,3)dioxol-5-yl-4-pyridin-2-yl-1H-imidazol-2-yl)benzamide] results in increased expression of CDC14B mRNA (PMID 27188386)
- [NOG protein co-treated with the compound co-treated with dorsomorphin co-treated with 4-(5-benzo(1,3)dioxol-5-yl-4-pyridin-2-yl-1H-imidazol-2-yl)benzamide] results in increased expression of CDC42EP2 mRNA (PMID 27188386)
- [NOG protein co-treated with the compound co-treated with dorsomorphin co-treated with 4-(5-benzo(1,3)dioxol-5-yl-4-pyridin-2-yl-1H-imidazol-2-yl)benzamide] results in increased expression of CDC42EP3 mRNA (PMID 27188386)
- [NOG protein co-treated with the compound co-treated with dorsomorphin co-treated with 4-(5-benzo(1,3)dioxol-5-yl-4-pyridin-2-yl-1H-imidazol-2-yl)benzamide] results in decreased expression of CDC42EP5 mRNA (PMID 27188386)
- [NOG protein co-treated with the compound co-treated with dorsomorphin co-treated with 4-(5-benzo(1,3)dioxol-5-yl-4-pyridin-2-yl-1H-imidazol-2-yl)benzamide] results in decreased expression of CDC7 mRNA (PMID 27188386)
- [NOG protein co-treated with the compound co-treated with dorsomorphin co-treated with 4-(5-benzo(1,3)dioxol-5-yl-4-pyridin-2-yl-1H-imidazol-2-yl)benzamide] results in increased expression of CDH1 mRNA (PMID 27188386)
- [NOG protein co-treated with the compound co-treated with dorsomorphin co-treated with 4-(5-benzo(1,3)dioxol-5-yl-4-pyridin-2-yl-1H-imidazol-2-yl)benzamide] results in increased expression of CDH10 mRNA (PMID 27188386)
- [NOG protein co-treated with the compound co-treated with dorsomorphin co-treated with 4-(5-benzo(1,3)dioxol-5-yl-4-pyridin-2-yl-1H-imidazol-2-yl)benzamide] results in increased expression of CDH13 mRNA (PMID 27188386)
- [NOG protein co-treated with the compound co-treated with dorsomorphin co-treated with 4-(5-benzo(1,3)dioxol-5-yl-4-pyridin-2-yl-1H-imidazol-2-yl)benzamide] results in increased expression of CDH18 mRNA (PMID 27188386)
- [NOG protein co-treated with the compound co-treated with dorsomorphin co-treated with 4-(5-benzo(1,3)dioxol-5-yl-4-pyridin-2-yl-1H-imidazol-2-yl)benzamide] results in decreased expression of CDH2 mRNA (PMID 27188386)
- [NOG protein co-treated with the compound co-treated with dorsomorphin co-treated with 4-(5-benzo(1,3)dioxol-5-yl-4-pyridin-2-yl-1H-imidazol-2-yl)benzamide] results in decreased expression of CDH23 mRNA (PMID 27188386)
- [NOG protein co-treated with the compound co-treated with dorsomorphin co-treated with 4-(5-benzo(1,3)dioxol-5-yl-4-pyridin-2-yl-1H-imidazol-2-yl)benzamide] results in increased expression of CDH3 mRNA (PMID 27188386)
- [NOG protein co-treated with the compound co-treated with dorsomorphin co-treated with 4-(5-benzo(1,3)dioxol-5-yl-4-pyridin-2-yl-1H-imidazol-2-yl)benzamide] results in increased expression of CDH5 mRNA (PMID 27188386)

Compound: Phenylmercuric Acetate (MeSH D010662)
